Pigs, phosphatidylinositol glycan anchor biosynthesis, class S (Rattus norvegicus)
============================================================

Lipid-related gene in the LIPID MAPS Proteome Database (LMP013221). Gene ID 303277. UniProt Q5XI31.

Alternate names: GPI transamidase component PIG-S; phosphatidylinositol glycan, class S; phosphatidylinositol-glycan biosynthesis class S protein;
Map Location: 10q25
Function: Component of the GPI transamidase complex. Essential for transfer of GPI to proteins, particularly for formation of carbonyl intermediates (By similarity)
Pathway: Glycolipid biosynthesis; glycosylphosphatidylinositol- anchor biosynthesis.
Similarity: Belongs to the PIGS family
Subcellular Location: Endoplasmic reticulum membrane {ECO:0000250}; Multi-pass membrane protein .
Subunit: Forms a complex with PIGK/GPI8, PIGT, PIGU and GAA1
KEGG pathways: Glycosylphosphatidylinositol(GPI)-anchor biosynthesis; Metabolic pathways
Reactome pathways: Attachment of GPI anchor to uPAR; Metabolism of proteins; Post-translational modification: synthesis of GPI-anchored proteins; Post-translational protein modification
GO function: GPI-anchor transamidase activity (IEA)
GO process: attachment of GPI anchor to protein (IEA)
GO component: GPI-anchor transamidase complex (IEA)
Domains: Phosphatidylinositol-glycan biosynthesis class S protein